Pathway figure: Activation of the PI3K/AKT signalling pathway in mink uteri in activated versus diapause states
Paper: Transcriptome Changes in the Mink Uterus during Blastocyst Dormancy and Reactivation. Xinyan Cao, et al. Int J Mol Sci. 2019 May;20(9):2099. PMC6540205, F1
Automatic matches of the figure's words to Homo sapiens gene names (unchecked): MTOR, RHEB, TSC2, BRCA1, RAC1, BCR, CD19, PTEN, BAD, MEI1, EBP, EIF4E, BOLL, SYK, MYC, ME1
Automatic matches of the figure's words to Mus musculus gene names (unchecked): Mtor, tp, tor, Rheb, Tsc2, Brca1, Bel, Rac1, Bcr, Cd19, Ie, Pten, Bad, Mei1, Ebp, Eif4e, Mp, Tol1, Boll, Syk, Myc, cla, Me1

Caption: Model of activation of the PI3K/AKT signalling pathway in mink uteri in activated versus diapause states. Differentially expressed genes are shown in red color. Genes in blue boxes were present in the mink transcriptome but not differentially expressed.
